A KEGG ortholog group

Functional classification:
  KEGG Orthology (KO) > Brite Hierarchies > Protein families: genetic information processing > Ubiquitin system
  KEGG Orthology (KO) > Brite Hierarchies > Protein families: signaling and cellular processes > Cilium and associated proteins
  Ubiquitin system > Ubiquitin ligases (E3) > Multi subunit type E3 > SCF complex > Target recognizing subunit (F-box)
  Cilium and associated proteins > Motile cilia and associated proteins > Nexin-dynein regulatory complex

This ortholog is dynein regulatory complex subunit 6.
KEGG ortholog K10279
Symbol: FBXL13, DRC6

Genes in model organisms:
  Homo sapiens (human): FBXL13
  Mus musculus (house mouse): Fbxl13
  Rattus norvegicus (rat): Fbxl13
  Danio rerio (zebrafish): fbxl13

References:
  Curtiss NP et al. Isolation and analysis of candidate myeloid tumor suppressor genes from a commonly deleted segment of 7q22. Genomics 85:600-7 (2005) PMID:15820312
